# 2-Acetyl-1-alkyl-sn-glycero-3-phosphocholine
KEGG compound C04598
Also called: Platelet-activating factor; PAF

## Properties
- Formula: C10H22NO7PR

## Reactions
- Acetyl-CoA + 1-Organyl-2-lyso-sn-glycero-3-phosphocholine <=> CoA + 2-Acetyl-1-alkyl-sn-glycero-3-phosphocholine (R03437, EC 2.3.1.67)
- CDP-choline + 1-Alkyl-2-acetyl-sn-glycerol <=> CMP + 2-Acetyl-1-alkyl-sn-glycero-3-phosphocholine (R04321, EC 2.7.8.2)
- 2-Acetyl-1-alkyl-sn-glycero-3-phosphocholine + H2O <=> 1-Organyl-2-lyso-sn-glycero-3-phosphocholine + Acetate (R04452, EC 3.1.1.47)
- 2-Acetyl-1-alkyl-sn-glycero-3-phosphocholine + 1-Organyl-2-lyso-sn-glycero-3-phospholipid <=> 1-Radyl-2-acetyl-sn-glycero-3-phospholipid + 1-Organyl-2-lyso-sn-glycero-3-phosphocholine (R04722, EC 2.3.1.149)

## Pathways
- Ether lipid metabolism (map00565)
- Metabolic pathways (map01100)
- Neuroactive ligand-receptor interaction (map04080)
- Asthma (map05310)

## Classification
- Lipids > GP  Glycerophospholipids > GP01 Glycerophosphocholines > GP0102 1-alkyl,2-acylglycerophosphocholines

## Comment
- Generic compound in reaction hierarchy

## Cross-references
- PubChem: 7195
- LIPIDMAPS: LMGP01020154
